GPR176: pathway-derived functional interactions
Reactome functional interaction network. Organism: Homo sapiens.

GPR176 is acted on by [catalysis, same complex, shared input] GNAS, GNB1, GNG2.
GPR176 is acted on by [catalysis, shared input] ADORA2B.